MIR133B: innate immunity interactions
Curated in InnateDB. Organism: Homo sapiens.

APEX1 interacts with MIR133B (physical association; MIR133B dna). chromatin immunoprecipitation assay, epithelial cell, prostate cancer cell line, PMID 25728837
KDM1A interacts with MIR133B (physical association; MIR133B dna). chromatin immunoprecipitation assay, epithelial cell, prostate cancer cell line, PMID 25728837
OGG1 interacts with MIR133B (physical association; MIR133B dna). chromatin immunoprecipitation assay, epithelial cell, prostate cancer cell line, PMID 25728837
POLR2A interacts with MIR133B (physical association; MIR133B dna). chromatin immunoprecipitation assay, epithelial cell, prostate cancer cell line, PMID 25728837
TOP2A interacts with MIR133B (physical association; MIR133B dna). chromatin immunoprecipitation assay, epithelial cell, prostate cancer cell line, PMID 25728837